Fatty acid oxidation complex subunit alpha_ (fadJ, b2341, UniProt P77399); also called Enoyl-CoA hydratase/3-hydroxybutyryl-CoA epimerase, 3-hydroxyacyl-CoA dehydrogenase

Organism: Escherichia coli K-12 MG1655
EC: 4.2.1.17, 5.1.2.3, 1.1.1.35
Location: Cytoplasm
General function: Involved in 3-hydroxyacyl-CoA dehydrogenase activity
Specific function: Catalyzes the formation of an hydroxyacyl-CoA by addition of water on enoyl-CoA. Also exhibits 3-hydroxyacyl-CoA epimerase and 3-hydroxyacyl-CoA dehydrogenase activities. Strongly involved in the anaerobic degradation of long and medium-chain fatty acids in the presence of nitrate and weakly involved in the aerobic degradation of long-chain fatty acids

Reactions
3-Hydroxybutyryl-CoA <=> Crotonoyl-CoA + Water (PMID 21988831)
(S)-3-Hydroxyisobutyrate + NAD <=> (S)-Methylmalonic acid semialdehyde + NADH + Hydrogen ion
(6Z,9Z,12Z,15Z,18Z)-3-Hydroxytetracosapenta-6,9,12,15,18-enoyl-CoA <=> (2E,6Z,9Z,12Z,15Z,18Z)-Tetracosahexa-2,6,9,12,15,18-enoyl-CoA + Water
(3S)-3-Hydroxyacyl-CoA <=> trans-2,3-Dehydroacyl-CoA + trans-3-Enoyl-CoA + Water
(3S)-3-Hydroxyacyl-CoA + NAD <=> 3-Oxoacyl-CoA + NADH + Hydrogen ion
a cis-3-enoyl-CoA => a trans-2-enoyl-CoA
3-Hydroxybutyryl-CoA => Crotonoyl-CoA
(S)-Hydroxyoctanoyl-CoA => (2E)-Octenoyl-CoA

Metabolites
(2E)-5-Methylhexa-2,4-dienoyl-CoA; (2E)-Decenoyl-CoA; (2E)-Dodecenoyl-CoA; (2E)-Hexadecenoyl-CoA; (2E)-Octenoyl-CoA; (2E)-Tetradecenoyl-CoA; (3S)-3-Hydroxyadipyl-CoA; (3Z)-Dodec-3-enoyl-CoA; (S)-3-Hydroxybutanoyl-CoA; (S)-3-Hydroxydodecanoyl-CoA; (S)-3-Hydroxyhexadecanoyl-CoA; (S)-3-Hydroxyisobutyryl-CoA; (S)-3-Hydroxyoctadecanoyl-CoA; (S)-3-Hydroxytetradecanoyl-CoA; (S)-Hydroxydecanoyl-CoA; (S)-Hydroxyhexanoyl-CoA; (S)-Hydroxyoctanoyl-CoA; (S)-Methylmalonic acid semialdehyde; 2-Methylacetoacetyl-CoA; 3-Hydroxy-5-methylhex-4-enoyl-CoA; 3-Hydroxybutyryl-CoA; 3-Hydroxyisovaleryl-CoA; 3-Methylcrotonyl-CoA; 3-Oxoadipyl-CoA; 3-Oxodecanoyl-CoA; 3-Oxododecanoyl-CoA; 3-Oxohexadecanoyl-CoA; 3-Oxohexanoyl-CoA; 3-Oxooctadecanoyl-CoA; 3-Oxooctanoyl-CoA; 3-Oxotetradecanoyl-CoA; 5-Carboxy-2-pentenoyl-CoA; 5-Methyl-3-oxo-4-hexenoyl-CoA; Acetoacetyl-CoA; Acrylyl-CoA; Crotonoyl-CoA; Hydrogen ion; Methacrylyl-CoA; NAD; NADH; Tiglyl-CoA; trans-2-Hexenoyl-CoA; Trans-Octadec-2-enoyl-CoA; Water

Gene Ontology
Component: fatty acid beta-oxidation multienzyme complex; macromolecular complex; protein complex
Function: 3-hydroxyacyl-CoA dehydrogenase activity; 3-hydroxybutyryl-CoA epimerase activity; binding; carbon-oxygen lyase activity; catalytic activity; coenzyme binding; cofactor binding; enoyl-CoA hydratase activity; hydro-lyase activity; isomerase activity; lyase activity; NAD or NADH binding; nucleotide binding; oxidoreductase activity; oxidoreductase activity, acting on CH-OH group of donors; oxidoreductase activity, acting on the CH-OH group of donors, NAD or NADP as acceptor; racemase and epimerase activity; racemase and epimerase activity, acting on hydroxy acids and derivatives
Process: carboxylic acid metabolic process; cellular metabolic process; fatty acid beta-oxidation; fatty acid catabolic process; fatty acid metabolic process; metabolic process; monocarboxylic acid metabolic process; organic acid metabolic process; oxidation reduction; oxoacid metabolic process

References
PMID 9278503, PMID 12535077, PMID 16738553, PMID 12270828, PMID 9205837